Complex: TAS1R1-TAS1R3 type 1 taste receptor complex
Organism: Homo sapiens
Complex Portal accession: CPX-26635
Also called: TAS1R1-TAS1R3 sweet taste receptor complex
Assembly: Heterodimer

A class C G-protein-coupled receptor (GPCR) heterodimer which senses umami taste stimulus (the taste of monosodium glutamate). The receptor is expressed in specialized taste receptor cells in the taste bud and signal primarily through the G-alpha subunit of gustducin (GNAT3, GNB1, GNG13), initiating downstream physiological responses

Gene Ontology: sensory perception of sweet taste (GO:0050916); G protein-coupled receptor dimeric complex (GO:0038037); sweet taste receptor activity (GO:0033041)

Components:
1. TAS1R3 (Taste receptor type 1 member 3, UniProt Q7RTX0), 1 copy
2. TAS1R1 (Taste receptor type 1 member 1, UniProt Q7RTX1), 1 copy

Evidence: biological system reconstruction evidence based on paralogy evidence used in manual assertion (ECO:0005546)
References: PMID 35301715, PMID 14636554